# MalR regulon

Organism: Bacteroides eggerthii DSM 20697
Source: RegPrecise 3
Regulator type: Transcription factor
Regulation mode: repressor
Size: 12 genes in 6 operons
Method: comparative genomics reconstruction; positions are relative to the first gene's start codon

Regulated operons:
Operon susC-susD-SusE-susG
  Sites: AAGTGCAAACGATTGCAGGA at -351 (score 5.6); TGATGCAATCGTTTGCGCTC at -198 (score 5.4)
  susC (BACEGG_01900): SusC, outer membrane protein involved in starch binding
  susD (BACEGG_01901): SusD, outer membrane protein
  SusE (BACEGG_01902): Outer membrane protein SusE
  susG (BACEGG_01903): Alpha-amylase SusG (EC 3.2.1.1)
Operon susA
  Site: GCCTGAAAACGTTTGCATAA at -107 (score 5.8)
  susA (BACEGG_01490): Alpha-amylase (Neopullulanase) SusA (EC 3.2.1.135)
Operon malR-malP
  Sites: GAGCGCAAACGATTGCATCA at -322 (score 5.4); TCCTGCAATCGTTTGCACTT at -169 (score 5.6)
  malR (BACEGG_01899): Predicted maltose-responsive transcriptional regulator, LacI family
  malP (BACEGG_01898): Predicted maltose transporter, GPH family
Operon dpe-BACEGG_00186
  Site: AAGAGCAAACGTTTGCATAG at -121 (score 5.7)
  dpe (BACEGG_00187): 4-alpha-glucanotransferase (Amylomaltase) (EC 2.4.1.25)
  BACEGG_00186: hypothetical protein
Operon glgP-gys
  Site: TTATGCAAACGATTGTATAT at -115 (score 5.8)
  glgP (BACEGG_02870): Glycogen phosphorylase (EC 2.4.1.1)
  gys (BACEGG_02869): Glycogen [starch] synthase, eukaryotic (EC 2.4.1.11)
Operon susB
  Site: TTATGCAAACGTTTTCTGAC at -109 (score 5.7)
  susB (BACEGG_01482): Alpha-glucosidase SusB (EC 3.2.1.20)

Biological process: Maltose utilization
Effector: Maltose
Regulator family: LacI
Regulator locus tag: BACEGG_01899
Regulog: MalR - Bacteroidaceae
